7,9,12-Decaketide intermediate 2 (cpd19596) in ModelSEED biochemistry

formula C20H23O10RS, charge 0; SMILES *SC(=O)CC(=O)CC(=O)CC1(O)CC(O)CC(=O)C1C(=O)CC(=O)CC(=O)CC(C)=O

KEGG C18331

Formed in:
- NADPH + 2 H+ + 7,9,12-Decaketide intermediate 1 <=> NADP + 7,9,12-Decaketide intermediate 2 (rxn16123, EC 1.1.1.-)
Consumed in:
- 7,9,12-Decaketide intermediate 2 <=> 2 H2O + 7,9,12-Decaketide intermediate 3 (rxn16126, EC 4.2.1.-)